Reaction: NADH (MNXM10) + 3,4-dihydroxybenzoate (MNXM1137687) + CO2 (MNXM13) = (3S,4R)-3,4-dihydroxycyclohexa-1,5-diene-1,4-dicarboxylate (MNXM1866) + NAD(+) (MNXM8)
Mass and charge balanced.
Compounds:
- NADH (MNXM10; chebi:57945), C21H27N7O14P2, charge -2, SMILES NC(=O)C1=CN([C@@H]2O[C@H](COP(=O)([O-])OP(=O)([O-])OC[C@H]3O[C@@H](N4C=NC5=C4N=CN=C5N)[C@H](O)[C@@H]3O)[C@@H](O)[C@H]2O)C=CC1
- 3,4-dihydroxybenzoate (MNXM1137687; chebi:36241), C7H5O4, charge -1, SMILES O=C([O-])C1=CC(O)=C(O)C=C1
- CO2 (MNXM13; chebi:16526), CO2, charge 0, SMILES O=C=O
- (3S,4R)-3,4-dihydroxycyclohexa-1,5-diene-1,4-dicarboxylate (MNXM1866; chebi:57412), C8H6O6, charge -2, SMILES O=C([O-])C1=C[C@H](O)[C@@](O)(C(=O)[O-])C=C1
- NAD(+) (MNXM8; chebi:57540), C21H26N7O14P2, charge -1, SMILES NC(=O)C1=CC=C[N+]([C@@H]2O[C@H](COP(=O)([O-])OP(=O)([O-])OC[C@H]3O[C@@H](N4C=NC5=C4N=CN=C5N)[C@H](O)[C@@H]3O)[C@@H](O)[C@H]2O)=C1

The same reaction in each source database:
- KEGG: (3S,4R)-3,4-Dihydroxycyclohexa-1,5-diene-1,4-dicarboxylate + NAD+ <=> 3,4-Dihydroxybenzoate + CO2 + NADH + H+
- MetaCyc: (1R,6S)-dihydroxycyclohexa-2,4-diene-1,4-dicarboxylate + NAD+ => protocatechuate + CO2 + NADH
- Rhea: (3S,4R)-3,4-dihydroxycyclohexa-1,5-diene-1,4-dicarboxylate + NAD(+) = 3,4-dihydroxybenzoate + CO2 + NADH
- ModelSEED: NAD + Terephthalate-1,2-cis-dihydrodiol = NADH + CO2 + Protocatechuate

Names: (3S,4R)-3,4-dihydroxycyclohexa-1,5-diene-1,4-dicarboxylate:NAD+ oxidoreductase; (1R,2S)-dihydroxy-3,5-cyclohexadiene-1,4-dicarboxylate dehydrogenase; (3S,4R)-3,4-dihydroxycyclohexa-1,5-diene-1,4-dicarboxylate dehydrogenase; (3S,4R)-3,4-dihydroxycyclohexa-1,5-diene-1,4-dicarboxylate:NAD+; R01633; cis-4,5-dihydroxycyclohexa-1(6),2-diene-1,4-dicarboxylate:NAD+ oxidoreductase (decarboxylating); terephthalate 1,2-cis-dihydrodiol dehydrogenase
EC numbers: 1.3.1.53 ((3S,4R)-3,4-dihydroxycyclohexa-1,5-diene-1,4-dicarboxylate dehydrogenase)
Source identifiers: KEGG R01633, MetaCyc 1.3.1.53-RXN, Rhea 10744, ModelSEED rxn01194
MetaNetX MNXR107100
